# shk1

Organism: Schizosaccharomyces pombe
Source: Gene Ontology annotations (PomBase)

Targets (6):
- tea1 (SPCC1223.06), cell end marker Tea1: target of protein serine/threonine kinase activity, direct assay, PMID 12764130
- rga8 (SPAC13A11.01c), putatiRho-type GTPase-activating protein Rga8: target of protein serine/threonine kinase activity, direct assay, PMID 14506270
- rlc1 (SPAC926.03), myosin II regulatory light chain Rlc1: target of protein serine/threonine kinase activity, direct assay, during or as part of negative regulation of mitotic actomyosin contractile ring contraction, PMID 19029336
- cdc15 (SPAC20G8.05c), F-BAR domain protein Cdc15: target of protein serine/threonine kinase activity, direct assay, during or as part of negative regulation of mitotic actomyosin contractile ring assembly, PMID 36749320
- shk1 (SPBC1604.14c), PAK-like kinase Shk1: target of protein serine/threonine kinase activity, direct assay, PMID 8846783
- cdc42 (SPAC110.03), Rho family GTPase Cdc42: target of protein serine/threonine kinase activity, direct assay, PMID 9858584

Regulator gene: SPBC1604.14c, PAK-like kinase Shk1
